Text mining of the figure suggests these Caenorhabditis elegans genes: sek-1, pmk-1, prdx-2, atf-7, atf-2, mul-1, skn-1, daf-16, gst-4, sod-3
Text mining of the figure suggests these Homo sapiens genes: PRDX2, PRDX1, ATF7, ATF2, MUL1, GSTP1, SOD3

Caption: Ionizing radiation (IR) increases reactive oxygen species (ROS), engaging the stress-activated protein kinase-1 (SEK-1)/PMK-1 p38 MAPK pathway and its downstream transcription factor ATF-7 to induce MUL-1 and other ShKT domain proteins. Under physiological conditions, PRDX-2 limits basal ROS levels. Upon stress, ShKT proteins function as redox-responsive modulators that limit the magnitude of antioxidant gene activation. In parallel, elevated ROS activate SKN-1/Nrf2 to promote GST-4 expression and DAF-16/FoxO to drive SOD-3 expression. In the absence of ShKT proteins, derepression of GST-4 and SOD-3 enhances antioxidant capacity, thereby supporting genome stability and normal development while mitigating p53-/CEP-1-dependent germ cell apoptosis
Paper: Multiple ShKT domain-containing MUL-1 proteins act as redox-responsive modulators of oxidative stress signaling in C. elegans. Emilio Carranza-García, et al. Mol Cells. 2026 Jul;49(7). PMC13273113, F7
Pathway figure: Ionizing radiation (IR) increases reactive oxygen species (ROS), engaging the stress-activated protein kinase-1 (SEK-1)/PMK-1 p38 MAPK pathway and its downstream transcription factor ATF-7 to induce MUL-1 and other ShKT domain proteins
